IMP biosynthesis via de novo pathway in Haloarcula marismortui (strain ATCC 43049 / DSM 3752 / JCM 8966 / VKM B-1809) (Halobacterium marismortui)

Class: Purine metabolism

Sub-pathway: 5-amino-1-(5-phospho-D-ribosyl)imidazole from N(2)-formyl-N(1)-(5-phospho-D-ribosyl)glycinamide
Step 1 of 2: Phosphoribosylformylglycinamidine synthase subunit PurL, gene purL (rrnAC1390), UniProt Q5V2D3, EC 6.3.5.3
  N(2)-formyl-N(1)-(5-phospho-beta-D-ribosyl)glycinamide + L-glutamine + ATP + H2O = 2-formamido-N(1)-(5-O-phospho-beta-D-ribosyl)acetamidine + L-glutamate + ADP + phosphate + H(+) [RHEA:17129]
  Location: Cytoplasm
  Evidence for the pathway: by sequence model

Sub-pathway: IMP from 5-formamido-1-(5-phospho-D-ribosyl)imidazole-4-carboxamide
Step 1 of 1: IMP cyclohydrolase, gene purO (rrnAC2659), UniProt Q5UZ65, EC 3.5.4.10
  IMP + H2O = 5-formamido-1-(5-phospho-D-ribosyl)imidazole-4-carboxamide [RHEA:18445]
  Function: Catalyzes the cyclization of 5-formylamidoimidazole-4-carboxamide ribonucleotide to IMP.
  Evidence for the pathway: by sequence model
